CPD-17434 (cpd36247) in ModelSEED biochemistry

formula C32H49N2O9PRS, charge -2; SMILES *[NH2+][C@@H](COP(=O)([O-])OCC(C)(C)[C@@H](O)C(=O)NCCC(=O)NCCSC(=O)CC(=O)/C=C/CC/C(C)=C/[C@@H](C)C/C=C/C=C/C(C)=C/C)C(*)=O

Synonyms: an 8,10,16-trimethyl-3-oxooctadeca-4,8,12,14,16-pentaenoyl-ACP; an 8,10,16-trimethyl-3-oxooctadeca-4,8,12,14,16-pentaenoyl-[acp]

MetaCyc CPD-17434

Formed in:
- 9 NADPH + 3 S-Adenosyl-L-methionine + Acetyl-CoA + 13 H+ + 8 Malonyl-CoA + ACP <=> 7 H2O + 9 NADP + 9 CoA + 8 CO2 + 3 S-Adenosyl-homocysteine + CPD-17434 (rxn45795)
Consumed in:
- ATP + NADPH + L-Tryptophan + H+ + CPD-17434 <=> H2O + NADP + PPi + AMP + ACP + prochaetoglobosin I (rxn44498)